RBM5 (Homo sapiens): relations recorded in Comparative Toxicogenomics Database
Pathway Commons computed the links between genes from records about chemicals. Many just mean that two genes share a chemical or a treatment in the cited papers.

RBM5 has its state changed by ABCB1 [PMID 25728017, 28903495]; ALAD [PMID 16341691, 19515364, 20510440, 28903495, 30025905, 30081045]; ALDH2 [PMID 28212632, 28903495]; BACH1 [PMID 28903495, 36096218]; GCLM [PMID 25728017, 28903495]; GSTT1 [PMID 25728017, 28903495]; HECTD4 [PMID 28212632, 28903495]; MT2A [PMID 22005883, 28903495]; MYL2 [PMID 28212632, 28903495]; SLC11A2 [PMID 25483413, 28903495]; SLC4A7 [PMID 17687451, 28903495]; STIM1 [PMID 24953315, 28903495]; TRPC1 [PMID 24953315, 28903495]; VDR [PMID 19515364, 20692022, 23433214, 28903495].
RBM5 is affected by 4,4'-sulfonyldiphenol [PMID 31945527]; Arsenic [PMID 25304211]; FR900359 [PMID 37730182]; N(alpha)-methyl-L-tryptophan [PMID 31054353]; Resveratrol [PMID 23557933]; Selenium [PMID 19244175]; Silver [PMID 26014281]; Vincristine [PMID 23649840]; Vitamin E [PMID 19244175]; avobenzone [PMID 31016361]; benzo[a]pyrene [PMID 27901495]; bilirubin IXalpha [PMID 20196124]; bisphenol A [PMID 31601247]; caffeine [PMID 35688186]; copper(II) sulfate [PMID 19549813]; diphenylcyclopropenone [PMID 25236440]; doxorubicin [PMID 25896364, 29803840]; isobutanol [PMID 29432896]; ivermectin [PMID 32959892]; lead(0) [PMID 28903495]; potassium dichromate [PMID 23718831]; ribonucleotide; trichostatin A [PMID 28542535]; valproic acid [PMID 15901671, 22083351, 23179753, 25979313, 29154799]; vorinostat [PMID 22083351].